KBTBD4 (kelch repeat and BTB (POZ) domain containing 4)
Signalling relations curated in SPIKE. Organism: Homo sapiens.

Interacts with: MPP3 (IP) [PMID 16169070]; DLG3 (Y2H) [PMID 16169070]